Reaction: H2O + Esculin <-> beta-D-Glucose + Esculetin (SABIO-RK)
MetaNetX Reaction: MNXR175828

Secale cereale: beta-glucosidase (EC 3.2.1.21).
  Esculin + H2O => beta-D-Glucose + Esculetin; pH 5.5, 30 °C; Km(Esculin) 0.000151 M, Vmax 0.000974 katal g^-1
Triticum aestivum: beta-glucosidase (EC 3.2.1.21).
  H2O + Esculin => Esculetin + beta-D-Glucose; pH 5.5, 30 °C; Vmax 0.00032 katal g^-1, Km(Esculin) 0.00024 M